Automatic matches of the figure's words to Homo sapiens gene names (unchecked): CD4, CD19, TEAD2, CXCL5, MYD88, TEAD4, CXCR2, PTEN, CTLA4, CD86
Automatic matches of the figure's words to Mus musculus gene names (unchecked): Cd4, Cd19, Tead2, Cxcl5, Myd88, Tead4, Cxcr2, Pten, Ctla4, Cd86

Caption: Hippo pathway/YAP in tumor cell and interactions with key molecules of immunity: B cells, CD8+ T cells, Th17 CD4+ effector T cells, MDSCs (myeloid-derived suppressor cells), TAMs (tumor-associated macrophages), TREGs (regulatory T cells), MHC (major histocompatibility complex), NK cells (natural killer cells), extracellular vesicles, TLRs (toll-like receptors), type I IFN (type I interferons).
Paper: YAP/Hippo Pathway and Cancer Immunity: It Takes Two to Tango. Dimitrios Matthaios, et al. Biomedicines. 2021 Dec;9(12):1949. PMC8698579, F1
Pathway figure: YAP/Hippo Pathway and Cancer Immunity: It Takes Two to Tango
